KRT77 (keratin 77)
Signalling relations curated in SPIKE. Organism: Homo sapiens.

Interacts with: NFKBIL1 (Y2H) [PMID 17145710, 17353931]; BRK1 (Y2H) [PMID 17145710]; PTP4A3 (Y2H) [PMID 17145710]; NUAK1 (Y2H) [PMID 17145710, 17353931]